Regulon: acoR regulon
Species: Bacillus subtilis 168
Database: CoryneRegNet 7
Regulator gene: BSU_08100, transcriptional regulator (AcoR-acetoin)

Targets (1):
Operon starting at BSU_08060
  - acoA (BSU_08060), acetoin dehydrogenase E1 component (TPP-dependent alpha subunit): site CGAGACAAATGAATCAGTTTGAGACAAAACGAGACACACGTCTCAAACTGTCTCCAAAGTGAAG, experimental (DBTBS), PMID 11274109
